Organism: Mycobacterium bovis (strain BCG / Pasteur 1173P2)

Sub-pathway: dUMP from dCTP
Step 1 of 1: dCTP deaminase, dUMP-forming, gene dcd (BCG_0361), UniProt A1KFE4, EC 3.5.4.30
  dCTP + 2 H2O = dUMP + NH4(+) + diphosphate [RHEA:19205]
  Evidence for the pathway: by sequence model

Sub-pathway: dUMP from dCTP (dUTP route)
Step 2 of 2: Deoxyuridine 5'-triphosphate nucleotidohydrolase, gene dut (BCG_2710c), UniProt A1KM35, EC 3.6.1.23
  dUTP + H2O = dUMP + diphosphate + H(+) [RHEA:10248]
  Cofactors: Mg(2+)
  Function: This enzyme is involved in nucleotide metabolism: it produces dUMP, the immediate precursor of thymidine nucleotides and it decreases the intracellular concentration of dUTP so that uracil cannot be incorporated into DNA.
  Evidence for the pathway: by sequence model

Pathway: dUMP biosynthesis (pyrimidine metabolism) in Mycobacterium bovis (strain BCG / Pasteur 1173P2).
